MNXR113361: geranylgeranyl-diphosphate hydratase (copal-8-ol-diphosphate-forming)

Reaction: 8-hydroxycopalyl diphosphate (MNXM4530) = (2E,6E,10E)-geranylgeranyl diphosphate (MNXM728266) + H2O (WATER)
Mass and charge balanced.
Compounds:
- 8-hydroxycopalyl diphosphate (MNXM4530; chebi:64283), C20H35O8P2, charge -3, SMILES C/C(=C\COP(=O)([O-])OP(=O)([O-])[O-])CC[C@@H]1[C@@]2(C)CCCC(C)(C)[C@@H]2CC[C@@]1(C)O
- (2E,6E,10E)-geranylgeranyl diphosphate (MNXM728266; chebi:58756), C20H33O7P2, charge -3, SMILES CC(C)=CCC/C(C)=C/CC/C(C)=C/CC/C(C)=C/COP(=O)([O-])OP(=O)([O-])[O-]
- H2O (WATER; mnx:WATER), H2O, charge 0, SMILES [H]O[H]
EC numbers: 4.2.1.133 (copal-8-ol diphosphate hydratase)

The same reaction in each source database:
- KEGG R09967 (geranylgeranyl-diphosphate hydratase (copal-8-ol-diphosphate-forming); copal-8-ol-diphosphate hydro-lyase): C20270 <=> Geranylgeranyl diphosphate + H2O
- MetaCyc RXN-11772: (13E)-8alpha-hydroxylabd-13-en-15-yl diphosphate <= geranylgeranyl diphosphate + H2O
- Rhea 32703: (2E,6E,10E)-geranylgeranyl diphosphate + H2O = 8-hydroxycopalyl diphosphate
- ModelSEED rxn22126 (copal-8-ol diphosphate hydratase; RXN-11772.c; geranylgeranyl-diphosphate hydro-lyase [Copal-8-ol diphosphate forming]): (13E)-8alpha-hydroxylabda-13-en-15-yl diphosphate = H2O + Geranylgeranyl diphosphate
